JWS Online model rong2


Emergence of HIV-1 drug resistance during antiretroviral treatment.

  • Libin Rong
  • Zhilan Feng
  • Alan S Perelson
Bull. Math. Biol. 2007; 69 (6): 2027-2060
Abstract
Treating HIV-infected patients with a combination of several antiretroviral drugs usually contributes to a substantial decline in viral load and an increase in CD4(+) T cells. However, continuing viral replication in the presence of drug therapy can lead to the emergence of drug-resistant virus variants, which subsequently results in incomplete viral suppression and a greater risk of disease progression. In this paper, we use a simple mathematical model to study the mechanism of the emergence of drug resistance during therapy. The model includes two viral strains: wild-type and drug-resistant. The wild-type strain can mutate and become drug-resistant during the process of reverse transcription. The reproductive ratio [Symbol: see text](0) for each strain is obtained and stability results of the steady states are given. We show that drug-resistant virus is more likely to arise when, in the presence of antiretroviral treatment, the reproductive ratios of both strains are close. The wild-type virus can be suppressed even when the reproductive ratio of this strain is greater than 1. A pharmacokinetic model including blood and cell compartments is employed to estimate the drug efficacies of both the wild-type and the drug-resistant strains. We investigate how time-varying drug efficacy (due to the drug dosing schedule and suboptimal adherence) affects the antiviral response, particularly the emergence of drug resistance. Simulation results suggest that perfect adherence to regimen protocol will well suppress the viral load of the wild-type strain while drug-resistant variants develop slowly. However, intermediate levels of adherence may result in the dominance of the drug-resistant virus several months after the initiation of therapy. When more doses of drugs are missed, the failure of suppression of the wild-type virus will be observed, accompanied by a relatively slow increase in the drug-resistant viral load.

Compartments (id, dimensions, size)
default 1.0
Species (id, initial quantity, compartment)
T 1000000.0 default
Trr 0.0 default
Ts 0.0 default
Vr 0.0 default
Vs 0.000001 default

Reactions (id, equation, then rate law)
v1 ∅ = T

lambda
v10 ∅ = Vr

delta*Nr*Trr
v11 Vr = ∅

c*Vr
v2 T = ∅

d*T
v3 T = Ts

ks*T*Vs
v4 T = Trr

kr*T*Vr
v5 Ts = Trr

ks*mu*T*Vs
v6 Ts = ∅

delta*Ts
v7 ∅ = Vs

delta*Ns*Ts
v8 Vs = ∅

c*Vs
v9 Trr = ∅

delta*Trr

Global parameters

Id Value
Nr 2000.0
Ns 3000.0
SumVsr 0.0
TmicroL 0.0
c 23.0
d 0.01
delta 1.0
kr 0.00000002
ks 0.000000024
lambda 10000.0
mu 0.00003

Local parameters

Id Value Reaction

Assignment rules

TmicroL = T/1000.0
SumVsr = Vr + Vs

Rate rules

Algebraic rules

Trigger Assignments